One subsystem of yeast-GEM, a genome-scale metabolic model of Saccharomyces cerevisiae S288C, version 9.1.1: 213 reactions and 31 genes (part 1 of 2).

reaction | equation | compartment | EC | gene rule | PMID
4PP-IP5 depyrophosphorylation to IP6 | 4-diphospho-1D-myo-inositol pentakisphosphate + H2O => H+ + myo-inositol hexakisphosphate + phosphate | cytoplasm | 2.7.4.21, 2.7.4.24, 3.6.1.52, 3.6.1.60 | VIP1 or DDP1 | 17412958
5-diphosphoinositol-1,2,3,4,6-pentakisphosphate diphosphohydrolase | 5-diphospho-1D-myo-inositol pentakisphosphate + H2O => H+ + myo-inositol hexakisphosphate + phosphate | cytoplasm | 3.6.1.52, 3.6.1.60 | DDP1 | 10419486
5PP-IP5 pyrophosphorylation to 4,5-PP2-IP4 | 5-diphospho-1D-myo-inositol pentakisphosphate + 2 H+ + phosphate <=> 4,5-bis(diphospho)-1D-myo-inositol tetrakisphosphate + H2O | cytoplasm | 2.7.4.21, 2.7.4.24 | VIP1 | 17412958
5PP-IP5 pyrophosphorylation to 5,6-PP2-IP4 | 5-diphospho-1D-myo-inositol pentakisphosphate + 2 H+ + phosphate <=> 5,6-bis(diphospho)-1D-myo-inositol tetrakisphosphate + H2O | cytoplasm | 2.7.4.21, 2.7.4.24 | VIP1 | 17412958
diphosphoinositol-1,3,4,6-tetrakisphosphate diphosphohydrolase | 5,6-bis(diphospho)-1D-myo-inositol tetrakisphosphate + 3 H2O => 3 H+ + myo-inositol 1,3,4,5,6-pentakisphosphate + 3 phosphate | cytoplasm | 3.6.1.52, 3.6.1.60 | DDP1 | 10419486
6PP-IP5 depyrophosphorylation to IP6 | 6-diphospho-1D-myo-inositol pentakisphosphate + H2O => H+ + myo-inositol hexakisphosphate + phosphate | cytoplasm | 2.7.4.21, 2.7.4.24, 3.6.1.52, 3.6.1.60 | VIP1 or DDP1 | 17412958
myo-inositol-1-phosphate synthase | D-glucose 6-phosphate => 1D-myo-inositol 1-phosphate | cytoplasm | 5.5.1.4 | INO1 | -
myo-inositol 1-phosphatase | 1D-myo-inositol 1-phosphate + H2O => myo-inositol + phosphate | cytoplasm | 3.1.3.25 | INM2 or INM1 | 10844654
PI synthase (1-16:0, 2-16:1), ER membrane | CDP-diacylglycerol (1-16:0, 2-16:1) + myo-inositol => 2 H+ + CMP + 1-phosphatidyl-1D-myo-inositol (1-16:0, 2-16:1) | endoplasmic reticulum membrane | 2.7.8.11 | PIS1 | 22345606
PI synthase (1-16:1, 2-16:1), ER membrane | CDP-diacylglycerol (1-16:1, 2-16:1) + myo-inositol => 2 H+ + CMP + 1-phosphatidyl-1D-myo-inositol (1-16:1, 2-16:1) | endoplasmic reticulum membrane | 2.7.8.11 | PIS1 | 22345606
PI synthase (1-18:0, 2-16:1), ER membrane | CDP-diacylglycerol (1-18:0, 2-16:1) + myo-inositol => 2 H+ + CMP + 1-phosphatidyl-1D-myo-inositol (1-18:0, 2-16:1) | endoplasmic reticulum membrane | 2.7.8.11 | PIS1 | 22345606
PI synthase (1-18:1, 2-16:1), ER membrane | CDP-diacylglycerol (1-18:1, 2-16:1) + myo-inositol => 2 H+ + CMP + 1-phosphatidyl-1D-myo-inositol (1-18:1, 2-16:1) | endoplasmic reticulum membrane | 2.7.8.11 | PIS1 | 22345606
PI synthase (1-16:0, 2-18:1), ER membrane | CDP-diacylglycerol (1-16:0, 2-18:1) + myo-inositol => 2 H+ + CMP + 1-phosphatidyl-1D-myo-inositol (1-16:0, 2-18:1) | endoplasmic reticulum membrane | 2.7.8.11 | PIS1 | 22345606
PI synthase (1-16:1, 2-18:1), ER membrane | CDP-diacylglycerol (1-16:1, 2-18:1) + myo-inositol => 2 H+ + CMP + 1-phosphatidyl-1D-myo-inositol (1-16:1, 2-18:1) | endoplasmic reticulum membrane | 2.7.8.11 | PIS1 | 22345606
PI synthase (1-18:0, 2-18:1), ER membrane | CDP-diacylglycerol (1-18:0, 2-18:1) + myo-inositol => 2 H+ + CMP + 1-phosphatidyl-1D-myo-inositol (1-18:0, 2-18:1) | endoplasmic reticulum membrane | 2.7.8.11 | PIS1 | 22345606
PI synthase (1-18:1, 2-18:1), ER membrane | CDP-diacylglycerol (1-18:1, 2-18:1) + myo-inositol => 2 H+ + CMP + 1-phosphatidyl-1D-myo-inositol (1-18:1, 2-18:1) | endoplasmic reticulum membrane | 2.7.8.11 | PIS1 | 22345606
phosphatidylinositol 4-kinase (1-16:0, 2-16:1), vacuolar membrane | H+ + 1-phosphatidyl-1D-myo-inositol (1-16:0, 2-16:1) + ATP => ADP + 1-phosphatidyl-1D-myo-inositol 4-phosphate (1-16:0, 2-16:1) | vacuolar membrane | 2.7.1.67 | LSB6 | 22345606
phosphatidylinositol 4-kinase (1-16:1, 2-16:1), vacuolar membrane | H+ + ATP + 1-phosphatidyl-1D-myo-inositol (1-16:1, 2-16:1) => ADP + 1-phosphatidyl-1D-myo-inositol 4-phosphate (1-16:1, 2-16:1) | vacuolar membrane | 2.7.1.67 | LSB6 | 22345606
phosphatidylinositol 4-kinase (1-18:0, 2-16:1), vacuolar membrane | H+ + ATP + 1-phosphatidyl-1D-myo-inositol (1-18:0, 2-16:1) => ADP + 1-phosphatidyl-1D-myo-inositol 4-phosphate (1-18:0, 2-16:1) | vacuolar membrane | 2.7.1.67 | LSB6 | 22345606
phosphatidylinositol 4-kinase (1-18:1, 2-16:1), vacuolar membrane | H+ + ATP + 1-phosphatidyl-1D-myo-inositol (1-18:1, 2-16:1) => ADP + 1-phosphatidyl-1D-myo-inositol 4-phosphate (1-18:1, 2-16:1) | vacuolar membrane | 2.7.1.67 | LSB6 | 22345606
phosphatidylinositol 4-kinase (1-16:0, 2-18:1), vacuolar membrane | H+ + ATP + 1-phosphatidyl-1D-myo-inositol (1-16:0, 2-18:1) => ADP + 1-phosphatidyl-1D-myo-inositol 4-phosphate (1-16:0, 2-18:1) | vacuolar membrane | 2.7.1.67 | LSB6 | 22345606
phosphatidylinositol 4-kinase (1-16:1, 2-18:1), vacuolar membrane | H+ + ATP + 1-phosphatidyl-1D-myo-inositol (1-16:1, 2-18:1) => ADP + 1-phosphatidyl-1D-myo-inositol 4-phosphate (1-16:1, 2-18:1) | vacuolar membrane | 2.7.1.67 | LSB6 | 22345606
phosphatidylinositol 4-kinase (1-18:0, 2-18:1), vacuolar membrane | H+ + ATP + 1-phosphatidyl-1D-myo-inositol (1-18:0, 2-18:1) => ADP + 1-phosphatidyl-1D-myo-inositol 4-phosphate (1-18:0, 2-18:1) | vacuolar membrane | 2.7.1.67 | LSB6 | 22345606
phosphatidylinositol 4-kinase (1-18:1, 2-18:1), vacuolar membrane | H+ + ATP + 1-phosphatidyl-1D-myo-inositol (1-18:1, 2-18:1) => ADP + 1-phosphatidyl-1D-myo-inositol 4-phosphate (1-18:1, 2-18:1) | vacuolar membrane | 2.7.1.67 | LSB6 | 22345606
phosphatidylinositol 4-kinase (1-16:0, 2-16:1), nucleus | ATP + H+ + 1-phosphatidyl-1D-myo-inositol (1-16:0, 2-16:1) => ADP + 1-phosphatidyl-1D-myo-inositol 4-phosphate (1-16:0, 2-16:1) | nucleus | 2.7.1.67 | PIK1 | 22345606
PI 4-P 5-kinase (1-16:0, 2-16:1), nucleus | ATP + H+ + 1-phosphatidyl-1D-myo-inositol 4-phosphate (1-16:0, 2-16:1) => ADP + 1-phosphatidyl-1D-myo-inositol 4,5-bisphosphate (1-16:0, 2-16:1) | nucleus | 2.7.1.68 | MSS4 | 22345606
PI 4,5-P2 phospholipase C (1-16:0, 2-16:1), nucleus | H2O + 1-phosphatidyl-1D-myo-inositol 4,5-bisphosphate (1-16:0, 2-16:1) => 1D-myo-inositol 1,4,5-trisphosphate + 6 H+ + diglyceride (1-16:0, 2-16:1) | nucleus | 3.1.4.11 | PLC1 | 17382260
inositol-1,4,5-triphosphate 6-kinase, nucleus | 1D-myo-inositol 1,4,5-trisphosphate + ATP => 1D-myo-inositol 1,4,5,6-tetrakisphosphate + ADP + H+ | nucleus | 2.7.1.151 | ARG82 | 11956213
inositol-1,4,5,6- tetrakisphosphate 3-kinase, nucleus | 1D-myo-inositol 1,4,5,6-tetrakisphosphate + ATP => ADP + H+ + myo-inositol 1,3,4,5,6-pentakisphosphate | nucleus | 2.7.1.151 | ARG82 | 11956213
inositol-1,3,4,5,6-pentakisphosphate 2-kinase | ATP + myo-inositol 1,3,4,5,6-pentakisphosphate => ADP + H+ + myo-inositol hexakisphosphate | nucleus | 2.7.1.158 | IPK1 | 10960485
inositol-1,4,5-trisphosphate 3-kinase, nucleus | 1D-myo-inositol 1,4,5-trisphosphate + ATP => 1D-myo-inositol 1,3,4,5-tetrakisphosphate + ADP + H+ | nucleus | 2.7.1.151 | ARG82 | 11956213
inositol-1,3,4,5-triphosphate 6-kinase, nucleus | 1D-myo-inositol 1,3,4,5-tetrakisphosphate + ATP => ADP + H+ + myo-inositol 1,3,4,5,6-pentakisphosphate | nucleus | 2.7.1.151 | ARG82 | 11956213
phosphatidylinositol 4-kinase (1-16:1, 2-16:1), nucleus | ATP + H+ + 1-phosphatidyl-1D-myo-inositol (1-16:1, 2-16:1) => ADP + 1-phosphatidyl-1D-myo-inositol 4-phosphate (1-16:1, 2-16:1) | nucleus | 2.7.1.67 | PIK1 | 22345606
PI 4-P 5-kinase (1-16:1, 2-16:1), nucleus | ATP + H+ + 1-phosphatidyl-1D-myo-inositol 4-phosphate (1-16:1, 2-16:1) => ADP + 1-phosphatidyl-1D-myo-inositol 4,5-bisphosphate (1-16:1, 2-16:1) | nucleus | 2.7.1.68 | MSS4 | 22345606
PI 4,5-P2 phospholipase C (1-16:1, 2-16:1), nucleus | H2O + 1-phosphatidyl-1D-myo-inositol 4,5-bisphosphate (1-16:1, 2-16:1) => 1D-myo-inositol 1,4,5-trisphosphate + 6 H+ + diglyceride (1-16:1, 2-16:1) | nucleus | 3.1.4.11 | PLC1 | 17382260
phosphatidylinositol 4-kinase (1-18:0, 2-16:1), nucleus | ATP + H+ + 1-phosphatidyl-1D-myo-inositol (1-18:0, 2-16:1) => ADP + 1-phosphatidyl-1D-myo-inositol 4-phosphate (1-18:0, 2-16:1) | nucleus | 2.7.1.67 | PIK1 | 22345606
PI 4-P 5-kinase (1-18:0, 2-16:1), nucleus | ATP + H+ + 1-phosphatidyl-1D-myo-inositol 4-phosphate (1-18:0, 2-16:1) => ADP + 1-phosphatidyl-1D-myo-inositol 4,5-bisphosphate (1-18:0, 2-16:1) | nucleus | 2.7.1.68 | MSS4 | 22345606
PI 4,5-P2 phospholipase C (1-18:0, 2-16:1), nucleus | H2O + 1-phosphatidyl-1D-myo-inositol 4,5-bisphosphate (1-18:0, 2-16:1) => 1D-myo-inositol 1,4,5-trisphosphate + 6 H+ + diglyceride (1-18:0, 2-16:1) | nucleus | 3.1.4.11 | PLC1 | 17382260
phosphatidylinositol 4-kinase (1-18:1, 2-16:1), nucleus | ATP + H+ + 1-phosphatidyl-1D-myo-inositol (1-18:1, 2-16:1) => ADP + 1-phosphatidyl-1D-myo-inositol 4-phosphate (1-18:1, 2-16:1) | nucleus | 2.7.1.67 | PIK1 | 22345606
PI 4-P 5-kinase (1-18:1, 2-16:1), nucleus | ATP + H+ + 1-phosphatidyl-1D-myo-inositol 4-phosphate (1-18:1, 2-16:1) => ADP + 1-phosphatidyl-1D-myo-inositol 4,5-bisphosphate (1-18:1, 2-16:1) | nucleus | 2.7.1.68 | MSS4 | 22345606
PI 4,5-P2 phospholipase C (1-18:1, 2-16:1), nucleus | H2O + 1-phosphatidyl-1D-myo-inositol 4,5-bisphosphate (1-18:1, 2-16:1) => 1D-myo-inositol 1,4,5-trisphosphate + 6 H+ + diglyceride (1-18:1, 2-16:1) | nucleus | 3.1.4.11 | PLC1 | 17382260
phosphatidylinositol 4-kinase (1-16:0, 2-18:1), nucleus | ATP + H+ + 1-phosphatidyl-1D-myo-inositol (1-16:0, 2-18:1) => ADP + 1-phosphatidyl-1D-myo-inositol 4-phosphate (1-16:0, 2-18:1) | nucleus | 2.7.1.67 | PIK1 | 22345606
PI 4-P 5-kinase (1-16:0, 2-18:1), nucleus | ATP + H+ + 1-phosphatidyl-1D-myo-inositol 4-phosphate (1-16:0, 2-18:1) => ADP + 1-phosphatidyl-1D-myo-inositol 4,5-bisphosphate (1-16:0, 2-18:1) | nucleus | 2.7.1.68 | MSS4 | 22345606
PI 4,5-P2 phospholipase C (1-16:0, 2-18:1), nucleus | H2O + 1-phosphatidyl-1D-myo-inositol 4,5-bisphosphate (1-16:0, 2-18:1) => 1D-myo-inositol 1,4,5-trisphosphate + 6 H+ + diglyceride (1-16:0, 2-18:1) | nucleus | 3.1.4.11 | PLC1 | 17382260
phosphatidylinositol 4-kinase (1-16:1, 2-18:1), nucleus | ATP + H+ + 1-phosphatidyl-1D-myo-inositol (1-16:1, 2-18:1) => ADP + 1-phosphatidyl-1D-myo-inositol 4-phosphate (1-16:1, 2-18:1) | nucleus | 2.7.1.67 | PIK1 | 22345606
PI 4-P 5-kinase (1-16:1, 2-18:1), nucleus | ATP + H+ + 1-phosphatidyl-1D-myo-inositol 4-phosphate (1-16:1, 2-18:1) => ADP + 1-phosphatidyl-1D-myo-inositol 4,5-bisphosphate (1-16:1, 2-18:1) | nucleus | 2.7.1.68 | MSS4 | 22345606
PI 4,5-P2 phospholipase C (1-16:1, 2-18:1), nucleus | H2O + 1-phosphatidyl-1D-myo-inositol 4,5-bisphosphate (1-16:1, 2-18:1) => 1D-myo-inositol 1,4,5-trisphosphate + 6 H+ + diglyceride (1-16:1, 2-18:1) | nucleus | 3.1.4.11 | PLC1 | 17382260
phosphatidylinositol 4-kinase (1-18:0, 2-18:1), nucleus | ATP + H+ + 1-phosphatidyl-1D-myo-inositol (1-18:0, 2-18:1) => ADP + 1-phosphatidyl-1D-myo-inositol 4-phosphate (1-18:0, 2-18:1) | nucleus | 2.7.1.67 | PIK1 | 22345606
PI 4-P 5-kinase (1-18:0, 2-18:1), nucleus | ATP + H+ + 1-phosphatidyl-1D-myo-inositol 4-phosphate (1-18:0, 2-18:1) => ADP + 1-phosphatidyl-1D-myo-inositol 4,5-bisphosphate (1-18:0, 2-18:1) | nucleus | 2.7.1.68 | MSS4 | 22345606
PI 4,5-P2 phospholipase C (1-18:0, 2-18:1), nucleus | H2O + 1-phosphatidyl-1D-myo-inositol 4,5-bisphosphate (1-18:0, 2-18:1) => 1D-myo-inositol 1,4,5-trisphosphate + 6 H+ + diglyceride (1-18:0, 2-18:1) | nucleus | 3.1.4.11 | PLC1 | 17382260
phosphatidylinositol 4-kinase (1-18:1, 2-18:1), nucleus | ATP + H+ + 1-phosphatidyl-1D-myo-inositol (1-18:1, 2-18:1) => ADP + 1-phosphatidyl-1D-myo-inositol 4-phosphate (1-18:1, 2-18:1) | nucleus | 2.7.1.67 | PIK1 | 22345606
PI 4-P 5-kinase (1-18:1, 2-18:1), nucleus | ATP + H+ + 1-phosphatidyl-1D-myo-inositol 4-phosphate (1-18:1, 2-18:1) => ADP + 1-phosphatidyl-1D-myo-inositol 4,5-bisphosphate (1-18:1, 2-18:1) | nucleus | 2.7.1.68 | MSS4 | 22345606
PI 4,5-P2 phospholipase C (1-18:1, 2-18:1), nucleus | H2O + 1-phosphatidyl-1D-myo-inositol 4,5-bisphosphate (1-18:1, 2-18:1) => 1D-myo-inositol 1,4,5-trisphosphate + 6 H+ + diglyceride (1-18:1, 2-18:1) | nucleus | 3.1.4.11 | PLC1 | 17382260
phosphatidylinositol 3-kinase (1-16:0, 2-16:1), vacuolar membrane | H+ + 1-phosphatidyl-1D-myo-inositol (1-16:0, 2-16:1) + ATP => ADP + 1-phosphatidyl-1D-myo-inositol 3-phosphate (1-16:0, 2-16:1) | vacuolar membrane | 2.7.1.137, 2.7.11.1 | (VPS15 and VPS34) or (VPS15 and VPS34 and VPS30 and VPS38) or (VPS15 and VPS34 and ATG14 and VPS30 and ATG38) | 22345606
PI 3-P 5-kinase (1-16:0, 2-16:1), vacuolar membrane | H+ + ATP + 1-phosphatidyl-1D-myo-inositol 3-phosphate (1-16:0, 2-16:1) => ADP + 1-phosphatidyl-1D-myo-inositol 3,5-bisphosphate (1-16:0, 2-16:1) | vacuolar membrane | 2.7.1.150 | FAB1 | 22345606
PI 3,5-P2 phosphatase (1-16:0, 2-16:1), vacuolar membrane | H2O + 1-phosphatidyl-1D-myo-inositol 3,5-bisphosphate (1-16:0, 2-16:1) => phosphate + 2 H+ + 1-phosphatidyl-1D-myo-inositol 3-phosphate (1-16:0, 2-16:1) | vacuolar membrane | 3.1.3.- | FAB1 and FIG4 and ATG18 and VAC7 and VAC14 | 22345606
phosphatidylinositol 3-kinase (1-16:1, 2-16:1), vacuolar membrane | H+ + ATP + 1-phosphatidyl-1D-myo-inositol (1-16:1, 2-16:1) => ADP + 1-phosphatidyl-1D-myo-inositol 3-phosphate (1-16:1, 2-16:1) | vacuolar membrane | 2.7.1.137, 2.7.11.1 | (VPS15 and VPS34) or (VPS15 and VPS34 and VPS30 and VPS38) or (VPS15 and VPS34 and ATG14 and VPS30 and ATG38) | 22345606
PI 3-P 5-kinase (1-16:1, 2-16:1), vacuolar membrane | H+ + ATP + 1-phosphatidyl-1D-myo-inositol 3-phosphate (1-16:1, 2-16:1) => ADP + 1-phosphatidyl-1D-myo-inositol 3,5-bisphosphate (1-16:1, 2-16:1) | vacuolar membrane | 2.7.1.150 | FAB1 | 22345606
PI 3,5-P2 phosphatase (1-16:1, 2-16:1), vacuolar membrane | H2O + 1-phosphatidyl-1D-myo-inositol 3,5-bisphosphate (1-16:1, 2-16:1) => phosphate + 2 H+ + 1-phosphatidyl-1D-myo-inositol 3-phosphate (1-16:1, 2-16:1) | vacuolar membrane | 3.1.3.- | FAB1 and FIG4 and ATG18 and VAC7 and VAC14 | 22345606
phosphatidylinositol 3-kinase (1-18:0, 2-16:1), vacuolar membrane | H+ + ATP + 1-phosphatidyl-1D-myo-inositol (1-18:0, 2-16:1) => ADP + 1-phosphatidyl-1D-myo-inositol 3-phosphate (1-18:0, 2-16:1) | vacuolar membrane | 2.7.1.137, 2.7.11.1 | (VPS15 and VPS34) or (VPS15 and VPS34 and VPS30 and VPS38) or (VPS15 and VPS34 and ATG14 and VPS30 and ATG38) | 22345606
PI 3-P 5-kinase (1-18:0, 2-16:1), vacuolar membrane | H+ + ATP + 1-phosphatidyl-1D-myo-inositol 3-phosphate (1-18:0, 2-16:1) => ADP + 1-phosphatidyl-1D-myo-inositol 3,5-bisphosphate (1-18:0, 2-16:1) | vacuolar membrane | 2.7.1.150 | FAB1 | 22345606
PI 3,5-P2 phosphatase (1-18:0, 2-16:1), vacuolar membrane | H2O + 1-phosphatidyl-1D-myo-inositol 3,5-bisphosphate (1-18:0, 2-16:1) => phosphate + 2 H+ + 1-phosphatidyl-1D-myo-inositol 3-phosphate (1-18:0, 2-16:1) | vacuolar membrane | 3.1.3.- | FAB1 and FIG4 and ATG18 and VAC7 and VAC14 | 22345606
phosphatidylinositol 3-kinase (1-18:1, 2-16:1), vacuolar membrane | H+ + ATP + 1-phosphatidyl-1D-myo-inositol (1-18:1, 2-16:1) => ADP + 1-phosphatidyl-1D-myo-inositol 3-phosphate (1-18:1, 2-16:1) | vacuolar membrane | 2.7.1.137, 2.7.11.1 | (VPS15 and VPS34) or (VPS15 and VPS34 and VPS30 and VPS38) or (VPS15 and VPS34 and ATG14 and VPS30 and ATG38) | 22345606
PI 3-P 5-kinase (1-18:1, 2-16:1), vacuolar membrane | H+ + ATP + 1-phosphatidyl-1D-myo-inositol 3-phosphate (1-18:1, 2-16:1) => ADP + 1-phosphatidyl-1D-myo-inositol 3,5-bisphosphate (1-18:1, 2-16:1) | vacuolar membrane | 2.7.1.150 | FAB1 | 22345606
PI 3,5-P2 phosphatase (1-18:1, 2-16:1), vacuolar membrane | H2O + 1-phosphatidyl-1D-myo-inositol 3,5-bisphosphate (1-18:1, 2-16:1) => phosphate + 2 H+ + 1-phosphatidyl-1D-myo-inositol 3-phosphate (1-18:1, 2-16:1) | vacuolar membrane | 3.1.3.- | FAB1 and FIG4 and ATG18 and VAC7 and VAC14 | 22345606
phosphatidylinositol 3-kinase (1-16:0, 2-18:1), vacuolar membrane | H+ + ATP + 1-phosphatidyl-1D-myo-inositol (1-16:0, 2-18:1) => ADP + 1-phosphatidyl-1D-myo-inositol 3-phosphate (1-16:0, 2-18:1) | vacuolar membrane | 2.7.1.137, 2.7.11.1 | (VPS15 and VPS34) or (VPS15 and VPS34 and VPS30 and VPS38) or (VPS15 and VPS34 and ATG14 and VPS30 and ATG38) | 22345606
PI 3-P 5-kinase (1-16:0, 2-18:1), vacuolar membrane | H+ + ATP + 1-phosphatidyl-1D-myo-inositol 3-phosphate (1-16:0, 2-18:1) => ADP + 1-phosphatidyl-1D-myo-inositol 3,5-bisphosphate (1-16:0, 2-18:1) | vacuolar membrane | 2.7.1.150 | FAB1 | 22345606
PI 3,5-P2 phosphatase (1-16:0, 2-18:1), vacuolar membrane | H2O + 1-phosphatidyl-1D-myo-inositol 3,5-bisphosphate (1-16:0, 2-18:1) => phosphate + 2 H+ + 1-phosphatidyl-1D-myo-inositol 3-phosphate (1-16:0, 2-18:1) | vacuolar membrane | 3.1.3.- | FAB1 and FIG4 and ATG18 and VAC7 and VAC14 | 22345606
phosphatidylinositol 3-kinase (1-16:1, 2-18:1), vacuolar membrane | H+ + ATP + 1-phosphatidyl-1D-myo-inositol (1-16:1, 2-18:1) => ADP + 1-phosphatidyl-1D-myo-inositol 3-phosphate (1-16:1, 2-18:1) | vacuolar membrane | 2.7.1.137, 2.7.11.1 | (VPS15 and VPS34) or (VPS15 and VPS34 and VPS30 and VPS38) or (VPS15 and VPS34 and ATG14 and VPS30 and ATG38) | 22345606
PI 3-P 5-kinase (1-16:1, 2-18:1), vacuolar membrane | H+ + ATP + 1-phosphatidyl-1D-myo-inositol 3-phosphate (1-16:1, 2-18:1) => ADP + 1-phosphatidyl-1D-myo-inositol 3,5-bisphosphate (1-16:1, 2-18:1) | vacuolar membrane | 2.7.1.150 | FAB1 | 22345606
PI 3,5-P2 phosphatase (1-16:1, 2-18:1), vacuolar membrane | H2O + 1-phosphatidyl-1D-myo-inositol 3,5-bisphosphate (1-16:1, 2-18:1) => phosphate + 2 H+ + 1-phosphatidyl-1D-myo-inositol 3-phosphate (1-16:1, 2-18:1) | vacuolar membrane | 3.1.3.- | FAB1 and FIG4 and ATG18 and VAC7 and VAC14 | 22345606
phosphatidylinositol 3-kinase (1-18:0, 2-18:1), vacuolar membrane | H+ + ATP + 1-phosphatidyl-1D-myo-inositol (1-18:0, 2-18:1) => ADP + 1-phosphatidyl-1D-myo-inositol 3-phosphate (1-18:0, 2-18:1) | vacuolar membrane | 2.7.1.137, 2.7.11.1 | (VPS15 and VPS34) or (VPS15 and VPS34 and VPS30 and VPS38) or (VPS15 and VPS34 and ATG14 and VPS30 and ATG38) | 22345606
PI 3-P 5-kinase (1-18:0, 2-18:1), vacuolar membrane | H+ + ATP + 1-phosphatidyl-1D-myo-inositol 3-phosphate (1-18:0, 2-18:1) => ADP + 1-phosphatidyl-1D-myo-inositol 3,5-bisphosphate (1-18:0, 2-18:1) | vacuolar membrane | 2.7.1.150 | FAB1 | 22345606
PI 3,5-P2 phosphatase (1-18:0, 2-18:1), vacuolar membrane | H2O + 1-phosphatidyl-1D-myo-inositol 3,5-bisphosphate (1-18:0, 2-18:1) => phosphate + 2 H+ + 1-phosphatidyl-1D-myo-inositol 3-phosphate (1-18:0, 2-18:1) | vacuolar membrane | 3.1.3.- | FAB1 and FIG4 and ATG18 and VAC7 and VAC14 | 22345606
phosphatidylinositol 3-kinase (1-18:1, 2-18:1), vacuolar membrane | H+ + ATP + 1-phosphatidyl-1D-myo-inositol (1-18:1, 2-18:1) => ADP + 1-phosphatidyl-1D-myo-inositol 3-phosphate (1-18:1, 2-18:1) | vacuolar membrane | 2.7.1.137, 2.7.11.1 | (VPS15 and VPS34) or (VPS15 and VPS34 and VPS30 and VPS38) or (VPS15 and VPS34 and ATG14 and VPS30 and ATG38) | 22345606
PI 3-P 5-kinase (1-18:1, 2-18:1), vacuolar membrane | H+ + ATP + 1-phosphatidyl-1D-myo-inositol 3-phosphate (1-18:1, 2-18:1) => ADP + 1-phosphatidyl-1D-myo-inositol 3,5-bisphosphate (1-18:1, 2-18:1) | vacuolar membrane | 2.7.1.150 | FAB1 | 22345606
PI 3,5-P2 phosphatase (1-18:1, 2-18:1), vacuolar membrane | H2O + 1-phosphatidyl-1D-myo-inositol 3,5-bisphosphate (1-18:1, 2-18:1) => phosphate + 2 H+ + 1-phosphatidyl-1D-myo-inositol 3-phosphate (1-18:1, 2-18:1) | vacuolar membrane | 3.1.3.- | FAB1 and FIG4 and ATG18 and VAC7 and VAC14 | 22345606
PI 4,5-P2 phospholipase C (1-16:0, 2-16:1), cytoplasm | H2O + 1-phosphatidyl-1D-myo-inositol 4,5-bisphosphate (1-16:0, 2-16:1) => 6 H+ + diglyceride (1-16:0, 2-16:1) + 1D-myo-inositol 1,4,5-trisphosphate | cytoplasm | 3.1.4.11 | PLC1 | 17382260
PI 4,5-P2 phospholipase C (1-16:1, 2-16:1), cytoplasm | H2O + 1-phosphatidyl-1D-myo-inositol 4,5-bisphosphate (1-16:1, 2-16:1) => 6 H+ + 1D-myo-inositol 1,4,5-trisphosphate + diglyceride (1-16:1, 2-16:1) | cytoplasm | 3.1.4.11 | PLC1 | 17382260
PI 4,5-P2 phospholipase C (1-18:0, 2-16:1), cytoplasm | H2O + 1-phosphatidyl-1D-myo-inositol 4,5-bisphosphate (1-18:0, 2-16:1) => 6 H+ + 1D-myo-inositol 1,4,5-trisphosphate + diglyceride (1-18:0, 2-16:1) | cytoplasm | 3.1.4.11 | PLC1 | 17382260
PI 4,5-P2 phospholipase C (1-18:1, 2-16:1), cytoplasm | H2O + 1-phosphatidyl-1D-myo-inositol 4,5-bisphosphate (1-18:1, 2-16:1) => 6 H+ + 1D-myo-inositol 1,4,5-trisphosphate + diglyceride (1-18:1, 2-16:1) | cytoplasm | 3.1.4.11 | PLC1 | 17382260
PI 4,5-P2 phospholipase C (1-16:0, 2-18:1), cytoplasm | H2O + 1-phosphatidyl-1D-myo-inositol 4,5-bisphosphate (1-16:0, 2-18:1) => 6 H+ + 1D-myo-inositol 1,4,5-trisphosphate + diglyceride (1-16:0, 2-18:1) | cytoplasm | 3.1.4.11 | PLC1 | 17382260
PI 4,5-P2 phospholipase C (1-16:1, 2-18:1), cytoplasm | H2O + 1-phosphatidyl-1D-myo-inositol 4,5-bisphosphate (1-16:1, 2-18:1) => 6 H+ + 1D-myo-inositol 1,4,5-trisphosphate + diglyceride (1-16:1, 2-18:1) | cytoplasm | 3.1.4.11 | PLC1 | 17382260
PI 4,5-P2 phospholipase C (1-18:0, 2-18:1), cytoplasm | H2O + 1-phosphatidyl-1D-myo-inositol 4,5-bisphosphate (1-18:0, 2-18:1) => 6 H+ + 1D-myo-inositol 1,4,5-trisphosphate + diglyceride (1-18:0, 2-18:1) | cytoplasm | 3.1.4.11 | PLC1 | 17382260
PI 4,5-P2 phospholipase C (1-18:1, 2-18:1), cytoplasm | H2O + 1-phosphatidyl-1D-myo-inositol 4,5-bisphosphate (1-18:1, 2-18:1) => 6 H+ + 1D-myo-inositol 1,4,5-trisphosphate + diglyceride (1-18:1, 2-18:1) | cytoplasm | 3.1.4.11 | PLC1 | 17382260
PI 3-P phosphatase (1-16:0, 2-16:1), ER membrane | H2O + 1-phosphatidyl-1D-myo-inositol 3-phosphate (1-16:0, 2-16:1) => 2 H+ + phosphate + 1-phosphatidyl-1D-myo-inositol (1-16:0, 2-16:1) | endoplasmic reticulum membrane | 3.1.3.- | SAC1 | 22345606
PI 3-P phosphatase (1-16:1, 2-16:1), ER membrane | H2O + 1-phosphatidyl-1D-myo-inositol 3-phosphate (1-16:1, 2-16:1) => 2 H+ + phosphate + 1-phosphatidyl-1D-myo-inositol (1-16:1, 2-16:1) | endoplasmic reticulum membrane | 3.1.3.- | SAC1 | 22345606
PI 3-P phosphatase (1-18:0, 2-16:1), ER membrane | H2O + 1-phosphatidyl-1D-myo-inositol 3-phosphate (1-18:0, 2-16:1) => 2 H+ + phosphate + 1-phosphatidyl-1D-myo-inositol (1-18:0, 2-16:1) | endoplasmic reticulum membrane | 3.1.3.- | SAC1 | 22345606
PI 3-P phosphatase (1-18:1, 2-16:1), ER membrane | H2O + 1-phosphatidyl-1D-myo-inositol 3-phosphate (1-18:1, 2-16:1) => 2 H+ + phosphate + 1-phosphatidyl-1D-myo-inositol (1-18:1, 2-16:1) | endoplasmic reticulum membrane | 3.1.3.- | SAC1 | 22345606
PI 3-P phosphatase (1-16:0, 2-18:1), ER membrane | H2O + 1-phosphatidyl-1D-myo-inositol 3-phosphate (1-16:0, 2-18:1) => 2 H+ + phosphate + 1-phosphatidyl-1D-myo-inositol (1-16:0, 2-18:1) | endoplasmic reticulum membrane | 3.1.3.- | SAC1 | 22345606
PI 3-P phosphatase (1-16:1, 2-18:1), ER membrane | H2O + 1-phosphatidyl-1D-myo-inositol 3-phosphate (1-16:1, 2-18:1) => 2 H+ + phosphate + 1-phosphatidyl-1D-myo-inositol (1-16:1, 2-18:1) | endoplasmic reticulum membrane | 3.1.3.- | SAC1 | 22345606
PI 3-P phosphatase (1-18:0, 2-18:1), ER membrane | H2O + 1-phosphatidyl-1D-myo-inositol 3-phosphate (1-18:0, 2-18:1) => 2 H+ + phosphate + 1-phosphatidyl-1D-myo-inositol (1-18:0, 2-18:1) | endoplasmic reticulum membrane | 3.1.3.- | SAC1 | 22345606
PI 3-P phosphatase (1-18:1, 2-18:1), ER membrane | H2O + 1-phosphatidyl-1D-myo-inositol 3-phosphate (1-18:1, 2-18:1) => 2 H+ + phosphate + 1-phosphatidyl-1D-myo-inositol (1-18:1, 2-18:1) | endoplasmic reticulum membrane | 3.1.3.- | SAC1 | 22345606
PI 3-P phosphatase (1-16:0, 2-16:1), Golgi membrane | H2O + 1-phosphatidyl-1D-myo-inositol 3-phosphate (1-16:0, 2-16:1) => phosphate + 2 H+ + 1-phosphatidyl-1D-myo-inositol (1-16:0, 2-16:1) | Golgi membrane | 3.1.3.- | SAC1 | 22345606
phosphatidylinositol 4-kinase (1-16:0, 2-16:1), Golgi membrane | H+ + 1-phosphatidyl-1D-myo-inositol (1-16:0, 2-16:1) + ATP => ADP + 1-phosphatidyl-1D-myo-inositol 4-phosphate (1-16:0, 2-16:1) | Golgi membrane | 2.7.1.67 | FRQ1 and PIK1 | 22345606
PI 4-P phosphatase (1-16:0, 2-16:1), Golgi membrane | H2O + 1-phosphatidyl-1D-myo-inositol 4-phosphate (1-16:0, 2-16:1) => phosphate + 2 H+ + 1-phosphatidyl-1D-myo-inositol (1-16:0, 2-16:1) | Golgi membrane | 3.1.3.- | SAC1 | 22345606
PI 3-P phosphatase (1-16:1, 2-16:1), Golgi membrane | H2O + 1-phosphatidyl-1D-myo-inositol 3-phosphate (1-16:1, 2-16:1) => phosphate + 2 H+ + 1-phosphatidyl-1D-myo-inositol (1-16:1, 2-16:1) | Golgi membrane | 3.1.3.- | SAC1 | 22345606
phosphatidylinositol 4-kinase (1-16:1, 2-16:1), Golgi membrane | H+ + ATP + 1-phosphatidyl-1D-myo-inositol (1-16:1, 2-16:1) => ADP + 1-phosphatidyl-1D-myo-inositol 4-phosphate (1-16:1, 2-16:1) | Golgi membrane | 2.7.1.67 | FRQ1 and PIK1 | 22345606
PI 4-P phosphatase (1-16:1, 2-16:1), Golgi membrane | H2O + 1-phosphatidyl-1D-myo-inositol 4-phosphate (1-16:1, 2-16:1) => phosphate + 2 H+ + 1-phosphatidyl-1D-myo-inositol (1-16:1, 2-16:1) | Golgi membrane | 3.1.3.- | SAC1 | 22345606
PI 3-P phosphatase (1-18:0, 2-16:1), Golgi membrane | H2O + 1-phosphatidyl-1D-myo-inositol 3-phosphate (1-18:0, 2-16:1) => phosphate + 2 H+ + 1-phosphatidyl-1D-myo-inositol (1-18:0, 2-16:1) | Golgi membrane | 3.1.3.- | SAC1 | 22345606
phosphatidylinositol 4-kinase (1-18:0, 2-16:1), Golgi membrane | H+ + ATP + 1-phosphatidyl-1D-myo-inositol (1-18:0, 2-16:1) => ADP + 1-phosphatidyl-1D-myo-inositol 4-phosphate (1-18:0, 2-16:1) | Golgi membrane | 2.7.1.67 | FRQ1 and PIK1 | 22345606
PI 4-P phosphatase (1-18:0, 2-16:1), Golgi membrane | H2O + 1-phosphatidyl-1D-myo-inositol 4-phosphate (1-18:0, 2-16:1) => phosphate + 2 H+ + 1-phosphatidyl-1D-myo-inositol (1-18:0, 2-16:1) | Golgi membrane | 3.1.3.- | SAC1 | 22345606
PI 3-P phosphatase (1-18:1, 2-16:1), Golgi membrane | H2O + 1-phosphatidyl-1D-myo-inositol 3-phosphate (1-18:1, 2-16:1) => phosphate + 2 H+ + 1-phosphatidyl-1D-myo-inositol (1-18:1, 2-16:1) | Golgi membrane | 3.1.3.- | SAC1 | 22345606
phosphatidylinositol 4-kinase (1-18:1, 2-16:1), Golgi membrane | H+ + ATP + 1-phosphatidyl-1D-myo-inositol (1-18:1, 2-16:1) => ADP + 1-phosphatidyl-1D-myo-inositol 4-phosphate (1-18:1, 2-16:1) | Golgi membrane | 2.7.1.67 | FRQ1 and PIK1 | 22345606
PI 4-P phosphatase (1-18:1, 2-16:1), Golgi membrane | H2O + 1-phosphatidyl-1D-myo-inositol 4-phosphate (1-18:1, 2-16:1) => phosphate + 2 H+ + 1-phosphatidyl-1D-myo-inositol (1-18:1, 2-16:1) | Golgi membrane | 3.1.3.- | SAC1 | 22345606
PI 3-P phosphatase (1-16:0, 2-18:1), Golgi membrane | H2O + 1-phosphatidyl-1D-myo-inositol 3-phosphate (1-16:0, 2-18:1) => phosphate + 2 H+ + 1-phosphatidyl-1D-myo-inositol (1-16:0, 2-18:1) | Golgi membrane | 3.1.3.- | SAC1 | 22345606
phosphatidylinositol 4-kinase (1-16:0, 2-18:1), Golgi membrane | H+ + ATP + 1-phosphatidyl-1D-myo-inositol (1-16:0, 2-18:1) => ADP + 1-phosphatidyl-1D-myo-inositol 4-phosphate (1-16:0, 2-18:1) | Golgi membrane | 2.7.1.67 | FRQ1 and PIK1 | 22345606
PI 4-P phosphatase (1-16:0, 2-18:1), Golgi membrane | H2O + 1-phosphatidyl-1D-myo-inositol 4-phosphate (1-16:0, 2-18:1) => phosphate + 2 H+ + 1-phosphatidyl-1D-myo-inositol (1-16:0, 2-18:1) | Golgi membrane | 3.1.3.- | SAC1 | 22345606
PI 3-P phosphatase (1-16:1, 2-18:1), Golgi membrane | H2O + 1-phosphatidyl-1D-myo-inositol 3-phosphate (1-16:1, 2-18:1) => phosphate + 2 H+ + 1-phosphatidyl-1D-myo-inositol (1-16:1, 2-18:1) | Golgi membrane | 3.1.3.- | SAC1 | 22345606

Subsystem: Inositol phosphate metabolism